RHEA:46608: non-specific serine/threonine protein kinase (part 5 of 10)

- Homo sapiens (Human): SGK1, Serine/threonine-protein kinase Sgk1 (O00141); CDC7, Cell division cycle 7-related protein kinase (O00311; physiological direction left-to-right; experimental; PMID:27401717); PLK4, Serine/threonine-protein kinase PLK4 (O00444; experimental; PMID:16244668, PMID:18239451, PMID:19164942); STK25, Serine/threonine-protein kinase 25 (O00506; experimental; PMID:40639948); CIT, Citron Rho-interacting kinase (O14578); RIOK3, Serine/threonine-protein kinase RIO3 (O14730; physiological direction left-to-right; experimental; PMID:25865883); MAP2K7, Dual specificity mitogen-activated protein kinase kinase 7 (O14733); CHEK1, Serine/threonine-protein kinase Chk1 (O14757; experimental; PMID:10673501, PMID:12660173, PMID:14559997, PMID:15659650, PMID:15665856, PMID:16511572, PMID:16963448, PMID:17296736, PMID:17380128, PMID:18317453, PMID:18728393, PMID:31316063, PMID:9278511); IKBKB, Inhibitor of nuclear factor kappa-B kinase subunit beta (O14920; experimental; PMID:32209697, PMID:38621137); CASK, Peripheral plasma membrane protein CASK (O14936); AURKA, Aurora kinase A (O14965; experimental; PMID:12237287, PMID:16337122, PMID:19140666, PMID:19402633, PMID:27837025, PMID:28218735); GAK, Cyclin-G-associated kinase (O14976; curator inference; PMID:10625686); MAST4, Microtubule-associated serine/threonine-protein kinase 4 (O15021); DCLK1, Serine/threonine-protein kinase DCLK1 (O15075); MAPK13, Mitogen-activated protein kinase 13 (O15264; physiological direction left-to-right; experimental; PMID:10066767, PMID:11500363, PMID:9207191, PMID:9218798, PMID:9295308, PMID:9374491, PMID:9731215); PDPK1, 3-phosphoinositide-dependent protein kinase 1 (O15530; experimental; PMID:9368760); MAP3K13, Mitogen-activated protein kinase kinase kinase 13 (O43283; experimental; PMID:9353328); DAPK3, Death-associated protein kinase 3 (O43293; experimental; PMID:10356987, PMID:11384979, PMID:11781833, PMID:15096528, PMID:17126281, PMID:18995835); MAP3K7, Mitogen-activated protein kinase kinase kinase 7 (O43318; experimental; PMID:10094049, PMID:10838074, PMID:12589052); RIPK2, Receptor-interacting serine/threonine-protein kinase 2 (O43353; physiological direction left-to-right; curator inference; PMID:16824733); BUB1, Mitotic checkpoint serine/threonine-protein kinase BUB1 (O43683; physiological direction left-to-right; experimental; PMID:15525512); DYRK3, Dual specificity tyrosine-phosphorylation-regulated kinase 3 (O43781; experimental; PMID:23415227, PMID:29634919, PMID:29973724, PMID:9748265); KALRN, Kalirin (O60229); NUAK1, NUAK family SNF1-like kinase 1 (O60285; physiological direction left-to-right; curator inference; PMID:21317932); MAST3, Microtubule-associated serine/threonine-protein kinase 3 (O60307; physiological direction left-to-right; curator inference; PMID:28167675); BUB1B, Mitotic checkpoint serine/threonine-protein kinase BUB1 beta (O60566; physiological direction left-to-right; curator inference; PMID:10477750); ROCK2, Rho-associated protein kinase 2 (O75116); ULK1, Serine/threonine-protein kinase ULK1 (O75385; physiological direction left-to-right; experimental; PMID:18936157); ERN1, Serine/threonine-protein kinase/endoribonuclease IRE1 (O75460; experimental; PMID:21317875, PMID:9637683); RPS6KA5, Ribosomal protein S6 kinase alpha-5 (O75582; experimental; PMID:12628924, PMID:9687510, PMID:9873047); RPS6KA4, Ribosomal protein S6 kinase alpha-4 (O75676; experimental; PMID:9792677); STK16, Serine/threonine-protein kinase 16 (O75716); PAK3, Serine/threonine-protein kinase PAK 3 (O75914); TRIO, Triple functional domain protein (O75962); CDKL5, Cyclin-dependent kinase-like 5 (O76039); STK17B, Serine/threonine-protein kinase 17B (O94768); STK10, Serine/threonine-protein kinase 10 (O94804; experimental; PMID:18239682); PRKD3, Serine/threonine-protein kinase D3 (O94806); CDK14, Cyclin-dependent kinase 14 (O94921); MAP3K6, Mitogen-activated protein kinase kinase kinase 6 (O95382); OXSR1, Serine/threonine-protein kinase OSR1 (O95747; experimental; PMID:14707132, PMID:16669787, PMID:18270262, PMID:21321328); MAP4K4, Mitogen-activated protein kinase kinase kinase kinase 4 (O95819; experimental; PMID:9890973); LATS1, Serine/threonine-protein kinase LATS1 (O95835; experimental; PMID:10518011, PMID:15122335); PAK4, Serine/threonine-protein kinase PAK 4 (O96013); CHEK2, Serine/threonine-protein kinase Chk2 (O96017); MOS, Proto-oncogene serine/threonine-protein kinase mos (P00540); RAF1, RAF proto-oncogene serine/threonine-protein kinase (P04049; physiological direction left-to-right; experimental; PMID:17603483); PRKCG, Protein kinase C gamma type (P05129; experimental; PMID:36040231); PRKCB, Protein kinase C beta type (P05771; physiological direction left-to-right; experimental; PMID:15347675, PMID:20228790, PMID:25313067, PMID:36040231); CDK1, Cyclin-dependent kinase 1 (P06493; experimental; PMID:23355470, PMID:26829474, PMID:30704899); SBK2, Serine/threonine-protein kinase SBK2 (P0C263); SBK3, Uncharacterized serine/threonine-protein kinase SBK3 (P0C264); ARAF, Serine/threonine-protein kinase A-Raf (P10398); BCR, Breakpoint cluster region protein (P11274; physiological direction left-to-right; experimental; PMID:1657398); PIM1, Serine/threonine-protein kinase pim-1 (P11309; experimental; PMID:15525646, PMID:15657054, PMID:15808862, PMID:37797010); PSKH1, Serine/threonine-protein kinase H1 (P11801; physiological direction left-to-right; experimental; PMID:39132680); CDK4, Cyclin-dependent kinase 4 (P11802; experimental; PMID:19075005, PMID:19237565, PMID:9106657); PKM, Pyruvate kinase PKM (P14618; physiological direction left-to-right; experimental; PMID:22901803, PMID:24120661); BRAF, Serine/threonine-protein kinase B-raf (P15056; experimental; PMID:21441910); NME1, Nucleoside diphosphate kinase A (P15531; physiological direction left-to-right; experimental; PMID:8529641); PRKCA, Protein kinase C alpha type (P17252; experimental; PMID:25313067, PMID:36040231); PRKACA, cAMP-dependent protein kinase catalytic subunit alpha (P17612; experimental; PMID:21812984); EIF2AK2, Interferon-induced, double-stranded RNA-activated protein kinase (P19525); CSNK2A2, Casein kinase II subunit alpha' (P19784; physiological direction left-to-right; experimental; PMID:22325354); MAK, Serine/threonine-protein kinase MAK (P20794; experimental; PMID:12084720, PMID:21986944); CDK11B, Cyclin-dependent kinase 11B (P21127; physiological direction left-to-right; experimental; PMID:12501247, PMID:36104565); TAF1, Transcription initiation factor TFIID subunit 1 (P21675); PRKACG, cAMP-dependent protein kinase catalytic subunit gamma (P22612); PRKACB, cAMP-dependent protein kinase catalytic subunit beta (P22694; experimental; PMID:12420224); RPS6KB1, Ribosomal protein S6 kinase beta-1 (P23443; experimental; PMID:17936702, PMID:18952604, PMID:19085255, PMID:28178239); PRKCH, Protein kinase C eta type (P24723; experimental; PMID:34593629); CDK2, Cyclin-dependent kinase 2 (P24941; experimental; PMID:1396589, PMID:24670654, PMID:28666995, PMID:9030781); MAPK3, Mitogen-activated protein kinase 3 (P27361); MARK3, MAP/microtubule affinity-regulating kinase 3 (P27448; experimental; PMID:12941695, PMID:16980613); MAPK1, Mitogen-activated protein kinase 1 (P28482); MAPK4, Mitogen-activated protein kinase 4 (P31152); AKT1, RAC-alpha serine/threonine-protein kinase (P31749; experimental; PMID:12172553, PMID:16139227, PMID:1718748, PMID:1851997); AKT2, RAC-beta serine/threonine-protein kinase (P31751; physiological direction left-to-right; PMID:9512493); CIITA, MHC class II transactivator (P33076; experimental; PMID:24036077); TTK, Dual specificity protein kinase TTK (P33981; curator inference; PMID:29162720); MAP2K2, Dual specificity mitogen-activated protein kinase kinase 2 (P36507; experimental; PMID:10409742); MAP3K8, Mitogen-activated protein kinase kinase kinase 8 (P41279); PRKCI, Protein kinase C iota type (P41743); MTOR, Serine/threonine-protein kinase mTOR (P42345; experimental; PMID:12087098, PMID:12150925, PMID:12231510, PMID:15268862, PMID:15467718, PMID:15718470, PMID:18925875, PMID:20516213, PMID:20537536, PMID:21659604, PMID:29150432, PMID:29236692, PMID:37751742); MAPK8, Mitogen-activated protein kinase 8 (P45983; experimental; PMID:10747973, PMID:10856240, PMID:11062067, PMID:15141161, PMID:16581800, PMID:17296730, PMID:17875713, PMID:18307971, PMID:19166818, PMID:20027304, PMID:21095239, PMID:21364637, PMID:21660049, PMID:21856198, PMID:22441692, PMID:8654373); MAPK9, Mitogen-activated protein kinase 9 (P45984; experimental; PMID:11062067, PMID:15805466, PMID:17189706, PMID:17525747, PMID:17875713, PMID:21110917, PMID:21364637, PMID:22441692, PMID:7969172, PMID:8001819, PMID:8654373); MAP2K4, Dual specificity mitogen-activated protein kinase kinase 4 (P45985); MAP2K3, Dual specificity mitogen-activated protein kinase kinase 3 (P46734; experimental; PMID:8622669); CSNK1A1, Casein kinase I isoform alpha (P48729); CSNK1D, Casein kinase I isoform delta (P48730; physiological direction left-to-right; experimental; PMID:10606744, PMID:14761950, PMID:17562708, PMID:19591487, PMID:20041275, PMID:20637175, PMID:21422228, PMID:23636092); MAPKAPK2, MAP kinase-activated protein kinase 2 (P49137; experimental; PMID:12171911, PMID:8774846); CDK8, Cyclin-dependent kinase 8 (P49336; experimental; PMID:10993082); CSNK1E, Casein kinase I isoform epsilon (P49674; physiological direction left-to-right; experimental; PMID:29222110); CLK1, Dual specificity protein kinase CLK1 (P49759; physiological direction left-to-right; by similarity); CLK2, Dual specificity protein kinase CLK2 (P49760); CLK3, Dual specificity protein kinase CLK3 (P49761); GSK3A, Glycogen synthase kinase-3 alpha (P49840; experimental; PMID:25897075); GSK3B, Glycogen synthase kinase-3 beta (P49841; experimental; PMID:17050006); CDK7, Cyclin-dependent kinase 7 (P50613; experimental; PMID:20360007, PMID:41100585, PMID:9372954, PMID:9840937); CDK9, Cyclin-dependent kinase 9 (P50750; physiological direction left-to-right; experimental; PMID:12037670, PMID:16427012, PMID:20980437); IRAK1, Interleukin-1 receptor-associated kinase 1 (P51617); RPS6KA3, Ribosomal protein S6 kinase alpha-3 (P51812); PRKX, cAMP-dependent protein kinase catalytic subunit PRKX (P51817; experimental; PMID:10026146, PMID:12082174); NEK2, Serine/threonine-protein kinase Nek2 (P51955); NEK3, Serine/threonine-protein kinase Nek3 (P51956); NEK4, Serine/threonine-protein kinase Nek4 (P51957; by similarity); MAP2K6, Dual specificity mitogen-activated protein kinase kinase 6 (P52564); PLK1, Serine/threonine-protein kinase PLK1 (P53350; experimental; PMID:11202906, PMID:12207013, PMID:21880710, PMID:37674080); DAPK1, Death-associated protein kinase 1 (P53355); LIMK1, LIM domain kinase 1 (P53667; physiological direction left-to-right; experimental; PMID:22328514); LIMK2, LIM domain kinase 2 (P53671; physiological direction left-to-right; experimental; PMID:22328514, PMID:8537403); MAPK12, Mitogen-activated protein kinase 12 (P53778; experimental; PMID:10212242); MAPK10, Mitogen-activated protein kinase 10 (P53779); PRKAA2, 5'-AMP-activated protein kinase catalytic subunit alpha-2 (P54646; by similarity); HUNK, Hormonally up-regulated neu tumor-associated kinase (P57058); SIK1, Serine/threonine-protein kinase SIK1 (P57059; experimental; PMID:14976552, PMID:18348280, PMID:29211348); RIPK4, Receptor-interacting serine/threonine-protein kinase 4 (P57078); CSNK2A1, Casein kinase II subunit alpha (P68400; physiological direction left-to-right; experimental; PMID:18411307, PMID:18583988, PMID:18678890, PMID:20625391, PMID:22325354, PMID:31439799); SRPK2, SRSF protein kinase 2 (P78362; experimental; PMID:12134018, PMID:9472028, PMID:21157427); CSNK1G2, Casein kinase I isoform gamma-2 (P78368); PRKDC, DNA-dependent protein kinase catalytic subunit (P78527; physiological direction left-to-right; experimental; PMID:26237645, PMID:32103174, PMID:35460603); MAP3K9, Mitogen-activated protein kinase kinase kinase 9 (P80192); CDK3, Cyclin-dependent kinase 3 (Q00526); CDKL1, Cyclin-dependent kinase-like 1 (Q00532); CDK6, Cyclin-dependent kinase 6 (Q00534); CDK5, Cyclin-dependent kinase 5 (Q00535); CDK16, Cyclin-dependent kinase 16 (Q00536; experimental; PMID:22184064, PMID:22796189, PMID:22798068); CDK17, Cyclin-dependent kinase 17 (Q00537); PRKCE, Protein kinase C epsilon type (Q02156; experimental; PMID:34593629, PMID:36040231); MAP2K1, Dual specificity mitogen-activated protein kinase kinase 1 (Q02750); MAP3K10, Mitogen-activated protein kinase kinase kinase 10 (Q02779); PRKCQ, Protein kinase C theta type (Q04759; experimental; PMID:34593629, PMID:36040231); PRKCZ, Protein kinase C zeta type (Q05513; experimental; PMID:15084291, PMID:15324659, PMID:36040231); PRKCD, Protein kinase C delta type (Q05655; experimental; PMID:12649167, PMID:18285462, PMID:34593629); CDK18, Cyclin-dependent kinase 18 (Q07002); TNK2, Activated CDC42 kinase 1 (Q07912; experimental; PMID:16257963, PMID:18993068); DMPK, Myotonin-protein kinase (Q09013; physiological direction left-to-right; experimental; PMID:11287000); MAP4K2, Mitogen-activated protein kinase kinase kinase kinase 2 (Q12851; experimental; PMID:7515885); MAP3K12, Mitogen-activated protein kinase kinase kinase 12 (Q12852; by similarity); STK4, Serine/threonine-protein kinase 4 (Q13043; physiological direction left-to-right; experimental; PMID:15109305, PMID:18328708); PRKAA1, 5'-AMP-activated protein kinase catalytic subunit alpha-1 (Q13131; experimental; PMID:24563466); PAK1, Serine/threonine-protein kinase PAK 1 (Q13153; experimental; PMID:10551809, PMID:17420447, PMID:22153498, PMID:9032240); MAP2K5, Dual specificity mitogen-activated protein kinase kinase 5 (Q13163); MAPK7, Mitogen-activated protein kinase 7 (Q13164); PAK2, Serine/threonine-protein kinase PAK 2 (Q13177; physiological direction left-to-right; experimental; PMID:15234964, PMID:21177766, PMID:21317288, PMID:21555521, PMID:21724829, PMID:27889207); STK3, Serine/threonine-protein kinase 3 (Q13188; physiological direction left-to-right; experimental; PMID:15688006, PMID:29063833); MAP3K1, Mitogen-activated protein kinase kinase kinase 1 (Q13233); PRKG2, cGMP-dependent protein kinase 2 (Q13237); ATM, Serine-protein kinase ATM (Q13315; experimental; PMID:24534091, PMID:28508083, PMID:30952868, PMID:8988033, PMID:9843217); ROCK1, Rho-associated protein kinase 1 (Q13464; physiological direction left-to-right; experimental; PMID:10436159, PMID:10652353, PMID:11018042, PMID:23093407, PMID:23355470); PRP4K, Serine/threonine-protein kinase PRP4 homolog (Q13523; physiological direction left-to-right; experimental; PMID:10799319, PMID:29695716); ATR, Serine/threonine-protein kinase ATR (Q13535; physiological direction left-to-right; experimental; PMID:21705319, PMID:21777809, PMID:27723717, PMID:27723720); RIPK1, Receptor-interacting serine/threonine-protein kinase 1 (Q13546; experimental; PMID:11101870, PMID:18485876, PMID:19524513, PMID:21737329, PMID:22817896, PMID:23473668, PMID:30988283, PMID:31827280, PMID:8612133); CAMK2B, Calcium/calmodulin-dependent protein kinase type II subunit beta (Q13554); CAMK2G, Calcium/calmodulin-dependent protein kinase type II subunit gamma (Q13555); CAMK2D, Calcium/calmodulin-dependent protein kinase type II subunit delta (Q13557); DYRK1A, Dual specificity tyrosine-phosphorylation-regulated kinase 1A (Q13627; experimental; PMID:20981014, PMID:22998443, PMID:23665168, PMID:24239188); PRKG1, cGMP-dependent protein kinase 1 (Q13976); CDK13, Cyclin-dependent kinase 13 (Q14004; experimental; PMID:20952539); CAMK1, Calcium/calmodulin-dependent protein kinase type 1 (Q14012); IKBKE, Inhibitor of nuclear factor kappa-B kinase subunit epsilon (Q14164; experimental; PMID:24882218); FASTK, Fas-activated serine/threonine kinase (Q14296; experimental; PMID:7544399); MELK, Maternal embryonic leucine zipper kinase (Q14680; experimental; PMID:16216881); CDK10, Cyclin-dependent kinase 10 (Q15131; experimental; PMID:24218572); PRKD1, Serine/threonine-protein kinase D1 (Q15139); STK38, Serine/threonine-protein kinase 38 (Q15208; experimental; PMID:12493777); RPS6KA2, Ribosomal protein S6 kinase alpha-2 (Q15349); RPS6KA1, Ribosomal protein S6 kinase alpha-1 (Q15418); TESK1, Dual specificity testis-specific protein kinase 1 (Q15569); MAPK11, Mitogen-activated protein kinase 11 (Q15759; physiological direction left-to-right; experimental; PMID:35857590); SPEG, Striated muscle preferentially expressed protein kinase (Q15772); STK11, Serine/threonine-protein kinase STK11 (Q15831; experimental; PMID:14976552); PKN1, Serine/threonine-protein kinase N1 (Q16512; experimental; PMID:18066052); PKN2, Serine/threonine-protein kinase N2 (Q16513; physiological direction left-to-right; experimental; PMID:15123640); MAPK14, Mitogen-activated protein kinase 14 (Q16539; physiological direction left-to-right; experimental; PMID:11010976, PMID:35857590); CAMK4, Calcium/calmodulin-dependent protein kinase type IV (Q16566); MAP3K11, Mitogen-activated protein kinase kinase kinase 11 (Q16584; experimental; PMID:8195146); MAPKAPK3, MAP kinase-activated protein kinase 3 (Q16644; experimental; PMID:8774846); MAPK6, Mitogen-activated protein kinase 6 (Q16659); PHKG1, Phosphorylase b kinase gamma catalytic chain, skeletal muscle/heart isoform (Q16816); PCK2, Phosphoenolpyruvate carboxykinase [GTP], mitochondrial (Q16822; physiological direction left-to-right; experimental; PMID:38720107); AAK1, AP2-associated protein kinase 1 (Q2M2I8; experimental; PMID:11877457, PMID:11877461, PMID:12952931, PMID:14617351, PMID:17494869, PMID:18657069, PMID:26853940, PMID:31136173); LRRK1, Leucine-rich repeat serine/threonine-protein kinase 1 (Q38SD2; experimental; PMID:16243488); SBK1, Serine/threonine-protein kinase SBK1 (Q52WX2); MAP3K19, Mitogen-activated protein kinase kinase kinase 19 (Q56UN5); TNNI3K, Serine/threonine-protein kinase TNNI3K (Q59H18; experimental; PMID:12721663); CDKL4, Cyclin-dependent kinase-like 4 (Q5MAI5); LRRK2, Leucine-rich repeat serine/threonine-protein kinase 2 (Q5S007; experimental; PMID:26824392, PMID:28720718, PMID:29125462, PMID:29127255, PMID:29212815, PMID:30398148, PMID:30635421, PMID:38127736); MAP3K21, Mitogen-activated protein kinase kinase kinase 21 (Q5TCX8; curator inference); TTBK1, Tau-tubulin kinase 1 (Q5TCY1; experimental; PMID:16923168); OBSCN, Obscurin (Q5VST9; by similarity); CDC42BPA, Serine/threonine-protein kinase MRCK alpha (Q5VT25; experimental; PMID:29162624, PMID:9092543); PDPK2P, Putative 3-phosphoinositide-dependent protein kinase 2 (Q6A1A2); CDC42BPG, Serine/threonine-protein kinase MRCK gamma (Q6DT37; experimental; PMID:15194684); TTBK2, Tau-tubulin kinase 2 (Q6IQ55; experimental; PMID:21548880); MAST2, Microtubule-associated serine/threonine-protein kinase 2 (Q6P0Q8; by similarity); PNCK, Calcium/calmodulin-dependent protein kinase type 1B (Q6P2M8); NEK5, Serine/threonine-protein kinase Nek5 (Q6P3R8); PKN3, Serine/threonine-protein kinase N3 (Q6P5Z2); ULK3, Serine/threonine-protein kinase ULK3 (Q6PHR2); TSSK4, Testis-specific serine/threonine-protein kinase 4 (Q6SA08; experimental; PMID:15964553); KSR2, Kinase suppressor of Ras 2 (Q6VAB6; experimental; PMID:21441910); DSTYK, Dual serine/threonine and tyrosine protein kinase (Q6XUX3); AATK, Serine/threonine-protein kinase LMTK1 (Q6ZMQ8); MAP3K15, Mitogen-activated protein kinase kinase kinase 15 (Q6ZN16; experimental; PMID:20362554); NEK10, Serine/threonine-protein kinase Nek10 (Q6ZWH5); ERN2, Serine/threonine-protein kinase/endoribonuclease IRE2 (Q76MJ5; experimental; PMID:11175748); MARK2, Serine/threonine-protein kinase MARK2 (Q7KZI7; experimental; PMID:14976552); TAOK1, Serine/threonine-protein kinase TAO1 (Q7L7X3); NRK, Nik-related protein kinase (Q7Z2Y5); NEK8, Serine/threonine-protein kinase Nek8 (Q86SG6); ALPK2, Alpha-protein kinase 2 (Q86TB3; curator inference); TLK2, Serine/threonine-protein kinase tousled-like 2 (Q86UE8; experimental; PMID:10523312, PMID:12660173, PMID:9427565); STK32C, Serine/threonine-protein kinase 32C (Q86UX6; by similarity); PIM3, Serine/threonine-protein kinase pim-3 (Q86V86); VRK2, Serine/threonine-protein kinase VRK2 (Q86Y07; physiological direction left-to-right; experimental; PMID:16495336, PMID:16704422); MYLK4, Myosin light chain kinase family member 4 (Q86YV6); HIPK1, Homeodomain-interacting protein kinase 1 (Q86Z02); CAMK1D, Calcium/calmodulin-dependent protein kinase type 1D (Q8IU85; experimental; PMID:12935886); MAP4K3, Mitogen-activated protein kinase kinase kinase kinase 3 (Q8IVH8; experimental; PMID:9275185); KSR1, Kinase suppressor of Ras 1 (Q8IVT5; by similarity); CDKL3, Cyclin-dependent kinase-like 3 (Q8IVW4); MAPKAPK5, MAP kinase-activated protein kinase 5 (Q8IW41); BRSK2, Serine/threonine-protein kinase BRSK2 (Q8IWQ3); LMTK2, Serine/threonine-protein kinase LMTK2 (Q8IWU2); FAM20C, Extracellular serine/threonine protein kinase FAM20C (Q8IXL6; experimental; PMID:22582013, PMID:23754375, PMID:25789606); NIM1K, Serine/threonine-protein kinase NIM1 (Q8IY84; experimental; PMID:15733851); ULK2, Serine/threonine-protein kinase ULK2 (Q8IYT8); CDK20, Cyclin-dependent kinase 20 (Q8IZL9); PDIK1L, Serine/threonine-protein kinase PDIK1L (Q8N165; by similarity); STK40, Serine/threonine-protein kinase 40 (Q8N2I9); MINK1, Misshapen-like kinase 1 (Q8N4C8; by similarity); DCLK2, Serine/threonine-protein kinase DCLK2 (Q8N568); CAMKK1, Calcium/calmodulin-dependent protein kinase kinase 1 (Q8N5S9); CSNK1A1L, Casein kinase I isoform alpha-like (Q8N752); HIPK4, Homeodomain-interacting protein kinase 4 (Q8NE63); CSNK2A3, Casein kinase II subunit alpha 3 (Q8NEV1; experimental; PMID:20625391); MYO3A, Myosin-IIIa (Q8NEV4); ANKK1, Ankyrin repeat and protein kinase domain-containing protein 1 (Q8NFD2); NEK11, Serine/threonine-protein kinase Nek11 (Q8NG66; experimental; PMID:12154088, PMID:15161910); UHMK1, Serine/threonine-protein kinase Kist (Q8TAS1; curator inference); MAPK15, Mitogen-activated protein kinase 15 (Q8TD08); NEK9, Serine/threonine-protein kinase Nek9 (Q8TD19; physiological direction left-to-right; experimental; PMID:11864968, PMID:12101123); BRSK1, Serine/threonine-protein kinase BRSK1 (Q8TDC3; experimental; PMID:21985311); STK35, Serine/threonine-protein kinase 35 (Q8TDR2); NEK7, Serine/threonine-protein kinase Nek7 (Q8TDX7; physiological direction left-to-right; experimental; PMID:19941817, PMID:26522158); HASPIN, Serine/threonine-protein kinase haspin (Q8TF76; experimental; PMID:19918049, PMID:19918057); STK32A, Serine/threonine-protein kinase 32A (Q8WU08; by similarity); MYO3B, Myosin-IIIb (Q8WXR4); TTN, Titin (Q8WZ42); DYRK2, Dual specificity tyrosine-phosphorylation-regulated kinase 2 (Q92630; experimental; PMID:22998443); CDKL2, Cyclin-dependent kinase-like 2 (Q92772); MAP4K1, Mitogen-activated protein kinase kinase kinase kinase 1 (Q92918; experimental; PMID:8824585); SGK3, Serine/threonine-protein kinase Sgk3 (Q96BR1); AURKB, Aurora kinase B (Q96GD4; experimental; PMID:14722118, PMID:26829474, PMID:33542149, PMID:41310329); MASTL, Serine/threonine-protein kinase greatwall (Q96GX5; experimental; PMID:21164014); WNK4, Serine/threonine-protein kinase WNK4 (Q96J92; experimental; PMID:16832045); PBK, Lymphokine-activated killer T-cell-originated protein kinase (Q96KB5); MARK4, MAP/microtubule affinity-regulating kinase 4 (Q96L34; experimental; PMID:14594945, PMID:15009667, PMID:23184942); ALPK3, Alpha-protein kinase 3 (Q96L96; by similarity); RSKR, Ribosomal protein S6 kinase-related protein (Q96LW2); CAMK1G, Calcium/calmodulin-dependent protein kinase type 1G (Q96NX5); TSSK2, Testis-specific serine/threonine-protein kinase 2 (Q96PF2; experimental; PMID:20729278); TSSK3, Testis-specific serine/threonine-protein kinase 3 (Q96PN8; physiological direction left-to-right; experimental; PMID:16336268); NEK1, Serine/threonine-protein kinase Nek1 (Q96PY6; experimental; PMID:20230784); LMTK3, Serine/threonine-protein kinase LMTK3 (Q96Q04; experimental; PMID:21602804); SMG1, Serine/threonine-protein kinase SMG1 (Q96Q15; experimental; PMID:19417104); CDK15, Cyclin-dependent kinase 15 (Q96Q40; experimental; PMID:24866247); ALPK1, Alpha-protein kinase 1 (Q96QP1; experimental; PMID:27169898, PMID:30111836); PSKH2, Serine/threonine-protein kinase H2 (Q96QS6); TRPM7, Transient receptor potential cation channel subfamily M member 7 (Q96QT4; experimental; PMID:18365021, PMID:18394644); PASK, PAS domain-containing serine/threonine-protein kinase (Q96RG2); CAMKK2, Calcium/calmodulin-dependent protein kinase kinase 2 (Q96RR4); TP53RK, EKC/KEOPS complex subunit TP53RK (Q96S44; experimental; PMID:11546806); TESK2, Dual specificity testis-specific protein kinase 2 (Q96S53); SRPK1, SRSF protein kinase 1 (Q96SB4; experimental; PMID:11509566, PMID:12134018, PMID:12565829, PMID:14555757, PMID:15034300, PMID:8208298); MAP3K14, Mitogen-activated protein kinase kinase kinase 14 (Q99558); PIK3R4, Phosphoinositide 3-kinase regulatory subunit 4 (Q99570); PKMYT1, Membrane-associated tyrosine- and threonine-specific cdc2-inhibitory kinase (Q99640; experimental; PMID:10373560, PMID:10504341, PMID:9001210); MAP3K5, Mitogen-activated protein kinase kinase kinase 5 (Q99683; experimental; PMID:26095851); MAP3K3, Mitogen-activated protein kinase kinase kinase 3 (Q99759); VRK1, Serine/threonine-protein kinase VRK1 (Q99986; experimental; PMID:21543316); EIF2AK1, Eukaryotic translation initiation factor 2-alpha kinase 1 (Q9BQI3; physiological direction left-to-right; by similarity); RIOK1, Serine/threonine-protein kinase RIO1 (Q9BRS2; experimental; PMID:22072790); MKNK1, MAP kinase-interacting serine/threonine-protein kinase 1 (Q9BUB5; experimental; PMID:11463832, PMID:9155018); RIOK2, Serine/threonine-protein kinase RIO2 (Q9BVS4; experimental; PMID:19564402, PMID:21880710); CDK19, Cyclin-dependent kinase 19 (Q9BWU1); TRPM6, Transient receptor potential cation channel subfamily M member 6 (Q9BX84; experimental; PMID:18258429, PMID:18365021); TSSK6, Testis-specific serine/threonine-protein kinase 6 (Q9BXA6; experimental; PMID:15870294, PMID:20829357); TSSK1B, Testis-specific serine/threonine-protein kinase 1 (Q9BXA7; experimental; PMID:19530700); PINK1, Serine/threonine-protein kinase PINK1, mitochondrial (Q9BXM7; experimental; PMID:18957282, PMID:24660806, PMID:24751536, PMID:24784582, PMID:29123128, PMID:32484300); STK31, Serine/threonine-protein kinase 31 (Q9BXU1); WNK3, Serine/threonine-protein kinase WNK3 (Q9BYP7; experimental; PMID:17975670); STK33, Serine/threonine-protein kinase 33 (Q9BYT3; physiological direction left-to-right; by similarity); PRKD2, Serine/threonine-protein kinase D2 (Q9BZL6; experimental; PMID:11062248, PMID:12058027, PMID:17962809, PMID:28428613); DCLK3, Serine/threonine-protein kinase DCLK3 (Q9C098); NUAK2, NUAK family SNF1-like kinase 2 (Q9H093; experimental; PMID:14575707, PMID:14976552); SIK2, Serine/threonine-protein kinase SIK2 (Q9H0K1; experimental; PMID:14976552); SLK, STE20-like serine/threonine-protein kinase (Q9H2G2); TAOK3, Serine/threonine-protein kinase TAO3 (Q9H2K8); HIPK2, Homeodomain-interacting protein kinase 2 (Q9H2X6; experimental; PMID:33591310); HIPK3, Homeodomain-interacting protein kinase 3 (Q9H422); WNK1, Serine/threonine-protein kinase WNK1 (Q9H4A3; experimental; PMID:10660600, PMID:16263722, PMID:16832045, PMID:19739668, PMID:21321328, PMID:29196535); PLK3, Serine/threonine-protein kinase PLK3 (Q9H4B4); CLK4, Dual specificity protein kinase CLK4 (Q9HAZ1); MKNK2, MAP kinase-interacting serine/threonine-protein kinase 2 (Q9HBH9; experimental; PMID:11463832); SGK2, Serine/threonine-protein kinase Sgk2 (Q9HBY8); NEK6, Serine/threonine-protein kinase Nek6 (Q9HC98; experimental; PMID:11516946, PMID:14563848, PMID:19001501); CSNK1G1, Casein kinase I isoform gamma-1 (Q9HCP0); PAK6, Serine/threonine-protein kinase PAK 6 (Q9NQU5); DYRK4, Dual specificity tyrosine-phosphorylation-regulated kinase 4 (Q9NR20); SNRK, SNF-related serine/threonine-protein kinase (Q9NRH2; experimental; PMID:12234663, PMID:15733851); LATS2, Serine/threonine-protein kinase LATS2 (Q9NRM7; experimental; PMID:10871863); STK36, Serine/threonine-protein kinase 36 (Q9NRP7; experimental; PMID:38096226); BMP2K, BMP-2-inducible protein kinase (Q9NSY1; experimental; PMID:26853940); IRAK4, Interleukin-1 receptor-associated kinase 4 (Q9NWZ3); STK32B, Serine/threonine-protein kinase 32B (Q9NY57; by similarity); MAP3K20, Mitogen-activated protein kinase kinase kinase 20 (Q9NYL2; physiological direction left-to-right; experimental; PMID:11836244, PMID:14521931, PMID:26999302, PMID:32289254, PMID:32610081, PMID:35857590); CDK12, Cyclin-dependent kinase 12 (Q9NYV4); PLK2, Serine/threonine-protein kinase PLK2 (Q9NYY3); EIF2AK3, Eukaryotic translation initiation factor 2-alpha kinase 3 (Q9NZJ5; physiological direction left-to-right; by similarity); MARK1, Serine/threonine-protein kinase MARK1 (Q9P0L2; experimental; PMID:14976552); PIM2, Serine/threonine-protein kinase pim-2 (Q9P1W9); PAK5, Serine/threonine-protein kinase PAK 5 (Q9P286); STK26, Serine/threonine-protein kinase 26 (Q9P289; experimental; PMID:11641781); EIF2AK4, eIF-2-alpha kinase GCN2 (Q9P2K8; by similarity); NLK, Serine/threonine-protein kinase NLK (Q9UBE8); RPS6KB2, Ribosomal protein S6 kinase beta-2 (Q9UBS0); STK17A, Serine/threonine-protein kinase 17A (Q9UEE5); STK39, STE20/SPS1-related proline-alanine-rich protein kinase (Q9UEW8; experimental; PMID:16669787, PMID:18270262); TBK1, Serine/threonine-protein kinase TBK1 (Q9UHD2; experimental; PMID:10783893, PMID:14703513, PMID:15367631, PMID:18583960, PMID:21138416, PMID:21270402, PMID:21464307, PMID:21617041, PMID:25636800, PMID:30146158); DAPK2, Death-associated protein kinase 2 (Q9UIK4; experimental; PMID:10376525, PMID:26047703); RPS6KA6, Ribosomal protein S6 kinase alpha-6 (Q9UK32); TNIK, TRAF2 and NCK-interacting protein kinase (Q9UKE5; experimental; PMID:10521462); TLK1, Serine/threonine-protein kinase tousled-like 1 (Q9UKI8; experimental; PMID:10523312, PMID:10588641, PMID:9427565); TAOK2, Serine/threonine-protein kinase TAO2 (Q9UL54); SRPK3, SRSF protein kinase 3 (Q9UPE1); CILK1, Serine/threonine-protein kinase ICK (Q9UPZ9; experimental; PMID:10699974, PMID:19185282); MOK, MAPK/MAK/MRK overlapping kinase (Q9UQ07; by similarity); CDK11A, Cyclin-dependent kinase 11A (Q9UQ88; physiological direction left-to-right; experimental; PMID:12501247, PMID:36104565); AURKC, Aurora kinase C (Q9UQB9); CAMK2A, Calcium/calmodulin-dependent protein kinase type II subunit alpha (Q9UQM7; experimental; PMID:23805378); AKT3, RAC-gamma serine/threonine-protein kinase (Q9Y243); STK38L, Serine/threonine-protein kinase 38-like (Q9Y2H1); MAST1, Microtubule-associated serine/threonine-protein kinase 1 (Q9Y2H9; by similarity); SIK3, Serine/threonine-protein kinase SIK3 (Q9Y2K2; experimental; PMID:30232230); MAP3K2, Mitogen-activated protein kinase kinase kinase 2 (Q9Y2U5); WNK2, Serine/threonine-protein kinase WNK2 (Q9Y3S1; by similarity); DYRK1B, Dual specificity tyrosine-phosphorylation-regulated kinase 1B (Q9Y463; experimental; PMID:22998443); DCAF1, DDB1- and CUL4-associated factor 1 (Q9Y4B6; experimental; PMID:24140421); MAP4K5, Mitogen-activated protein kinase kinase kinase kinase 5 (Q9Y4K4; experimental; PMID:9038372); RIPK3, Receptor-interacting serine/threonine-protein kinase 3 (Q9Y572; experimental; PMID:19524513, PMID:22265413, PMID:22817896, PMID:24703947, PMID:25459880); CDC42BPB, Serine/threonine-protein kinase MRCK beta (Q9Y5S2; experimental; PMID:21949762); STK24, Serine/threonine-protein kinase 24 (Q9Y6E0); CSNK1G3, Casein kinase I isoform gamma-3 (Q9Y6M4); MAP3K4, Mitogen-activated protein kinase kinase kinase 4 (Q9Y6R4); RPS6KL1, Ribosomal protein S6 kinase-like 1 (Q9Y6S9)
- Human cytomegalovirus (strain AD169) (HHV-5) (Human herpesvirus 5): UL97, Serine/threonine protein kinase UL97 (P16788; experimental; PMID:31291580)
- Human herpesvirus 1 (strain 17) (HHV-1) (Human herpes simplex virus 1): UL13, Serine/threonine-protein kinase UL13 (P04290); US3, Serine/threonine-protein kinase US3 (P04413; experimental; PMID:31801859)
- Human herpesvirus 8 type P (isolate GK18) (HHV-8) (Kaposi's sarcoma-associated herpesvirus): vPK, Viral protein kinase (F5HGH5; experimental; PMID:31291580)
- Leishmania mexicana: MKK5, Mitogen-activated protein kinase kinase 5 (Q0PKV7; experimental; PMID:20178803); MKK4, Putative mitogen-activated protein kinase kinase 4 (Q9GRT1; curator inference; PMID:15882412); MPK4, Mitogen-activated protein kinase 4 (Q9GRU1; experimental; PMID:16384531, PMID:20178803)
- Lotus japonicus (Lotus corniculatus var. japonicus): CCAMK, Calcium and calcium/calmodulin-dependent serine/threonine-protein kinase (A0AAR7; experimental; PMID:16810257); HAR1, Leucine-rich repeat receptor-like kinase protein HAR1 (Q8GRU6; physiological direction left-to-right; curator inference)
- Medicago truncatula (Barrel medic) (Medicago tribuloides): SUNN, Leucine-rich repeat receptor-like kinase protein SUNN (G7JIK2; physiological direction left-to-right; curator inference); CCAMK, Calcium and calcium/calmodulin-dependent serine/threonine-protein kinase DMI-3 (Q6RET7); LYK3, LysM domain receptor-like kinase 3 (Q6UD73; experimental; PMID:20971894); NORK, Nodulation receptor kinase (Q8L4H4; experimental; PMID:26839127)
- Mesocricetus auratus (Golden hamster): CDK2, Cyclin-dependent kinase 2 (P48963; by similarity); TAF1, Transcription initiation factor TFIID subunit 1 (Q60544); Hipk2, Homeodomain-interacting protein kinase 2 (Q9WUM7; experimental; PMID:10702310)
- Murid herpesvirus 1 (strain Smith) (MuHV-1) (Mouse cytomegalovirus): M97, Serine/threonine protein kinase M97 (D3XDS2; experimental; PMID:31548683)
